Biotin metabolism

ModelSEED model template for human. Each reaction is followed by the functional roles that bring it into a model.

PPi + Biotinyl-5-AMP => ATP + H+ + BIOT (rxn00792; conditional)
  requires: Biotin-protein ligase (EC 6.3.4.15) OR biotin---[acetyl-CoA-carboxylase] ligase (EC 6.3.4.15)
H2O + Biocytin <=> L-Lysine + BIOT (rxn00795; conditional)
ATP + CoA + Pimelate => PPi + AMP + Pimeloyl-CoA (rxn02296; conditional)
  requires: Pimeloyl-CoA synthase (EC 6.2.1.14)
L-Alanine + H+ + Pimeloyl-CoA => CoA + CO2 + 8-Amino-7-oxononanoate (rxn02297; conditional)
  requires: 8-amino-7-oxononanoate synthase (EC 2.3.1.47)
S-Adenosyl-L-methionine + 8-Amino-7-oxononanoate <=> 7-8-Diaminononanoate + S-Adenosyl-4-methylthio-2-oxobutanoate (rxn02312; conditional)
  requires: Adenosylmethionine-8-amino-7-oxononanoate aminotransferase (EC 2.6.1.62)
ATP + CO2 + 7-8-Diaminononanoate => ADP + Phosphate + 3 H+ + Dethiobiotin (rxn02277; conditional)
  requires: Dethiobiotin synthetase (EC 6.3.3.3)
CoA + Biotinyl-5-AMP <=> AMP + H+ + Biotinyl-CoA (rxn02669; conditional)
Biotinyl-5-AMP + Apo-[carboxylase] <=> AMP + 2 H+ + Holo-[carboxylase] (rxn06864; conditional)
  requires: biotin---[acetyl-CoA-carboxylase] ligase (EC 6.3.4.15)
NADPH + H+ + d-biotin d-sulfoxide <=> H2O + NADP + BIOT (rxn08179; conditional)
  requires: Biotin sulfoxide reductase (EC 1.-.-.-)
Biocytin + 2 Peptide <=> 2 H2O + Holo-[carboxylase] (rxn15498; gapfilling)
S-Adenosyl-L-methionine + Malonyl-CoA <=> S-Adenosyl-homocysteine + Malonyl-CoA methyl ester (rxn16385; gapfilling)
H2O + Pimelyl-[acyl-carrier protein] methyl ester <=> Methanol + Pimelyl-[acyl-carrier protein] (rxn16573; gapfilling)
L-Alanine + H+ + Pimelyl-[acyl-carrier protein] => CO2 + 8-Amino-7-oxononanoate + ACP (rxn21864; gapfilling)